Pathway figure: Major and other possible molecular pathways associated with NLRs in IBD
Paper: NOD-like Receptor Signaling Pathway in Gastrointestinal Inflammatory Diseases and Cancers. Yujie Zhou, et al. Int J Mol Sci. 2023 Oct;24(19):14511. PMC10572711, F2
Possible Homo sapiens genes, matched automatically to the figure's text: CARD9, NLRP1, NLRP3, NEK7, NLRP6, NLRP7, NLRC4, NOD2, NLRP12, TLR4, MYD88, IRAK1, TRAF6, MAVS, NLRX1, CASP1, GSDMD, ATG16L1, MAPK14, MAPK8

Caption: Major and other possible molecular pathways associated with NLRs in IBD. NOD2 recognize the bacterial peptidoglycan MDP. NOD2 monomers are oligomerized by CARD-CARD interactions to recruit RIPK2, which further activates NF-κB or MAPK signaling pathway. Meanwhile, the NOD2 signalosome promotes the production of cytokines and activates autophagy pathway via ATG16L1. Both the NOD2-induced priming and environment factors like ATP activate the NLRP3 inflammasome. The maturation of CASP1 is induced by inflammasomes of NLRP1, NLRP3, NLRP6, NLRP7 and NLRC4, which assists the production of IL-1β and IL-18. With the help of NEK7, NLRP3 inflammasome further promotes the pyroptosis pathway. In addition, NLRP12 inflammasome and NLRX1 inhibit the TLR4 signaling pathway which is associated with the production of interferons. ATG16L1, autophagy-related 16-like 1 protein; CARD3, caspase activation and recruitment domain 3 protein; CARD9, caspase activation and recruitment domain 9 protein; CASP1, caspase 1; GSDMD, gasdermin; IFN-γ, interferon-gamma; IκB, I kappa B protein; IKK, I kappa B kinase; IL, interleukin; IRAK1, interleukin-1 receptor-associated kinase 1; ISGs, interferon-stimulated genes; LPS, lipopolysaccharide; MAPK8/14, mitogen activated protein kinase 8/14; MAVS, mitochondrial antiviral signaling protein; MDP, muramyl dipeptide; MyD88, myeloid differentiation factor 88; NEK7, NIMA (never in mitosis gene a)-related kinase 7; NF-κB, nuclear factor-kappa B; p50/p65, NF-κB p50/p65 subunit; RIPK2, receptor-interacting serine-threonine kinase 2 protein; TAB, TAK1-associated binding protein; TAK1, transforming growth factor-beta-activated kinase 1; Th1/17, type 1/17 helper T cell; TLR4, toll like receptor 4; TNF-α, tumor necrosis factor alpha; TRAF6, TNF receptor associated factor 6; X, unidentified.
